PathWhiz transport with no transporter recorded (Saccharomyces cerevisiae (strain ATCC 204508 / S288c))

Ethanol: Cytosol => Extracellular Space
Carbon dioxide: Cytosol => Extracellular Space